Organism: Homo sapiens

Regulation collected from pathway and interaction resources:
- JUN (Transcription factor Jun) induces transcription of [this gene product] [ExTRI, TRRUST, DoRothEA confidence D; PMID 20482821, 21384344]
- Binding partners, no direction known: BLZF1 [HuRI, IntAct; PMID 25416956, 32296183]; CEP70 [HuRI, IntAct; PMID 25416956, 32296183]; KRT31 [HuRI, IntAct; PMID 25416956, 32296183]; KRTAP10-8 [HuRI, IntAct; PMID 25416956, 32296183]; KRTAP4-12 [HPRD, SPIKE; PMID 16189514, 16713569]; MAGEA11 [HPRD, SPIKE; PMID 16189514]; MDFI [HuRI, IntAct; PMID 32296183]; MKRN3 [HuRI, IntAct; PMID 25416956, 32296183]; TRAF2 [HuRI, IntAct; PMID 25416956, 32296183]

Intercellular roles and location: intracellular

Target: BEX2
Identifier: Q9BXY8
Protein name: Protein BEX2